MNXR196036: R07873

Reaction: Pelargonidin 3-glucoside + (E)-caffeoyl-CoA = Pelargonidin 3-O-(6-caffeoyl-beta-D-glucoside) + CoA
Mass and charge balanced.
Compounds:
- Pelargonidin 3-glucoside (MNXM1368464; seedM:cpd08919), C21H20O10, charge 0, SMILES O=C1C=C(O)C=C2OC(C3=CC=C(O)C=C3)=C(O[C@@H]3O[C@H](CO)[C@@H](O)[C@H](O)[C@H]3O)C=C12
- (E)-caffeoyl-CoA (MNXM1369521; chebi:87136), C30H38N7O19P3S, charge -4, SMILES CC(C)(COP(=O)([O-])OP(=O)([O-])OC[C@H]1O[C@@H](N2C=NC3=C2N=CN=C3N)[C@H](O)[C@@H]1OP(=O)([O-])[O-])[C@@H](O)C(=O)NCCC(=O)NCCSC(=O)/C=C/C1=CC=C(O)C(O)=C1
- Pelargonidin 3-O-(6-caffeoyl-beta-D-glucoside) (MNXM1368951; seedM:cpd15013), C30H26O13, charge 0, SMILES O=C(/C=C/C1=CC=C(O)C(O)=C1)OC[C@H]1O[C@@H](OC2=C(C3=CC=C(O)C=C3)OC3=CC(O)=CC(=O)C3=C2)[C@H](O)[C@@H](O)[C@@H]1O
- CoA (MNXM727276; chebi:57287), C21H32N7O16P3S, charge -4, SMILES CC(C)(COP(=O)([O-])OP(=O)([O-])OC[C@H]1O[C@@H](N2C=NC3=C2N=CN=C3N)[C@H](O)[C@@H]1OP(=O)([O-])[O-])[C@@H](O)C(=O)NCCC(=O)NCCS
EC numbers: 2.3.1.-

The same reaction in each source database:
- ModelSEED rxn07663 (R07873; caffeoyl-CoA:pelargonidin-3-O-glucoside 6''-O-acyltransferase): Caffeoyl-CoA + Pelargonidin 3-glucoside = CoA + Pelargonidin 3-O-(6-caffeoyl-beta-D-glucoside)
- ModelSEED rxn24551 (RXN-7997.c): Caffeoyl-CoA + Pelargonidin 3-glucoside = CoA + pelargonidin 3-O-beta-D-caffeoylglucoside
